YSC83 (SGD:S000001059)
GO-CAM causal activity model. Organism: Saccharomyces cerevisiae S288C.

Annotated activities:
- YSC83 has no recorded molecular function [no data found: GO_REF:0000015]
- YSC83 has no recorded biological process [no data found: GO_REF:0000015]
Other statements:
- YSC83 (located in mitochondrial outer membrane) [high throughput direct assay: PMID 16407407]
- YSC83 (located in mitochondrion) [high throughput direct assay: PMID 14576278]